Organism: Mus musculus
Source: iPTMnet
Note: the organism is that of the substrates

Substrates (acetylation sites) (1):
- Cebpb (CCAAT/enhancer binding protein beta): K101 (UniProt); K102 (UniProt); K98 (UniProt); PMID 17301242

Enzyme: KAT2B
